Regulator: AT-406
Type: chemical
Organism: Homo sapiens
Identifier: CID:25022340

Targets:
1. AT-406 (chemical) down-regulates BIRC2 by chemical inhibition. Other
2. AT-406 (chemical) down-regulates BIRC3 by chemical inhibition. Other